SLC1A5 (Homo sapiens): relations recorded in Recon X
The pairs below are inferred automatically from reactions and complexes. Any citations are for those, not for the pair itself.

SLC1A5 catalyses a step that follows the step catalysed by ABCA1 [PMID 14530974, 14770309, 14770310]; ACY3 [PMID 8252036, 10837925, 14530974]; AMT [PMID 6137189, 14530974]; ANPEP [PMID 6126478, 12675513, 14530974]; ASNS [PMID 2564390, 2886907, 14530974]; ATG9B [PMID 14530974, 18042542]; ATP1A1 [PMID 8702519, 8833915, 9159180, 10456317, 14530974]; ATP1A2 [PMID 8702519, 8833915, 9159180, 10456317, 14530974]; ATP1A3 [PMID 8702519, 8833915, 9159180, 10456317, 14530974]; ATP1A4 [PMID 8702519, 8833915, 9159180, 10456317, 14530974]; ATP1B1 [PMID 8702519, 8833915, 9159180, 10456317, 14530974]; ATP1B2 [PMID 8702519, 8833915, 9159180, 10456317, 14530974]; ATP1B3 [PMID 8702519, 8833915, 9159180, 10456317, 14530974]; ATP1B4 [PMID 8833915, 9159180, 10456317, 14530974]; CAD [PMID 6469715, 10347152, 14530974]; CNDP1 [PMID 4919261, 6993048, 12473676, 14530974, 20178671]; CNDP2 [PMID 4919261, 6993048, 12473676, 14530974, 20178671]; CTH [PMID 10727430, 14530974, 15189131]; GGCT [PMID 2570694, 14530974]; GLUL [PMID 14530974]; GOT1 [PMID 7113743, 14530974, 15189131]; GPT [PMID 1931970, 8702519, 9119391, 10698697, 11863375, 14530974]; GPT2 [PMID 11863375, 14530974]; HACD1 [PMID 8602861, 8661012, 10395894, 10721716, 14530974, 15489334]; HACD2 [PMID 8602861, 8661012, 10395894, 10721716, 14530974, 15489334].
SLC1A5 catalyses a step that follows the step catalysed by KYNU [PMID 8702519, 9180257, 10698697, 14530974]; LAP3 [PMID 6126478, 12675513, 14530974]; LGSN [PMID 14530974]; NME1 [PMID 1296212, 3003500, 4762917, 4797019, 4822504, 5059882 and 2 more]; NME1-NME2 [PMID 1296212, 3003500, 4762917, 4797019, 4822504, 5059882 and 2 more]; NME2 [PMID 1296212, 3003500, 4762917, 4797019, 4822504, 5059882 and 2 more]; NME3 [PMID 1296212, 3003500, 4762917, 4797019, 4822504, 5059882 and 2 more]; NME4 [PMID 1296212, 3003500, 4762917, 4797019, 4822504, 5059882 and 2 more]; NME5 [PMID 1296212, 3003500, 4762917, 4797019, 4822504, 5059882 and 2 more]; NME6 [PMID 1296212, 3003500, 4762917, 4797019, 4822504, 5059882 and 2 more]; NME7 [PMID 1296212, 3003500, 4762917, 4797019, 4822504, 5059882 and 2 more]; NOS3 [PMID 14530974, 18042542]; PKLR [PMID 1296212, 3003500, 4762917, 4797019, 4822504, 5059882 and 2 more]; PKM [PMID 1296212, 3003500, 4762917, 4797019, 4822504, 5059882 and 2 more]; PLD2 [PMID 11182251, 14530974]; PLPBP [PMID 14530974]; PSPH [PMID 9188776, 9573387, 14530974]; PTDSS1 [PMID 14530974]; PTDSS2 [PMID 14530974]; SHMT1 [PMID 8505317, 8611185, 9038835, 14530974]; SLC12A1 [PMID 7629105, 8640224, 10617769, 12657561, 12739168, 14530974]; SLC13A1 [PMID 10811962, 11161786, 14530974]; SLC13A2 [PMID 8946005, 8967342, 12177002, 12445824, 14530974]; SLC13A3 [PMID 10099705, 10794676, 14530974]; SLC13A4 [PMID 10535998, 14530974, 15607730].
SLC1A5 catalyses a step that follows the step catalysed by SLC13A5 [PMID 8946005, 8967342, 12177002, 12445824, 14530974]; SLC17A1 [PMID 8815811, 12750889, 12759754, 12811560, 14530974]; SLC17A2 [PMID 8815811, 12750889, 12759754, 12811560, 14530974]; SLC17A3 [PMID 8815811, 12750889, 12759754, 12811560, 14530974]; SLC17A4 [PMID 8815811, 12750889, 12759754, 12811560, 14530974]; SLC1A4 [PMID 14502423, 14530974]; SLC20A1 [PMID 8815811, 12750889, 12759754, 12811560, 14530974]; SLC23A1 [PMID 10471399, 10556483, 10556521, 10631088, 14530974, 15705056]; SLC24A2 [PMID 8702519, 9478004, 10484410, 10662833, 11294880, 12379639 and 2 more]; SLC24A3 [PMID 8702519, 9478004, 10484410, 10662833, 11294880, 12379639 and 2 more]; SLC25A19 [PMID 9829974, 11311135, 11742806, 14530974, 15280038, 16785209]; SLC27A2 [PMID 10479480, 12856180, 14530974, 15522816]; SLC27A3 [PMID 9878842, 12856180, 14530974, 15522816]; SLC27A4 [PMID 9878842, 12856180, 14530974, 15522816]; SLC27A5 [PMID 10479480, 12856180, 14530974, 15522816]; SLC34A2 [PMID 8815811, 12750889, 12759754, 12811560, 14530974]; SLC34A3 [PMID 8815811, 12750889, 12759754, 12811560, 14530974]; SLC36A1 [PMID 11390972, 11959859, 14530974]; SLC38A1 [PMID 1348489, 7534987, 8702519, 8954799, 10698697, 10747860 and 11 more]; SLC38A2 [PMID 1348489, 7534987, 8954799, 10747860, 10891391, 10930503 and 8 more]; SLC38A3 [PMID 10823827, 12845534, 14530974, 18195088]; SLC38A4 [PMID 1348489, 7534987, 8954799, 10747860, 10891391, 10930503 and 8 more]; SLC38A5 [PMID 10823827, 12845534, 14530974, 18195088]; SLC3A1 [PMID 10958334, 11546643, 14530974, 14770310, 18195088, 19184091]; SLC3A2 [PMID 200, 10574970, 10734121, 10863037, 11546643, 14530974 and 2 more].
SLC1A5 catalyses a step that follows the step catalysed by SLC43A2 [PMID 14530974, 14624363, 15659399]; SLC4A10 [PMID 14530974, 14722772]; SLC4A7 [PMID 10993873, 11875267, 14530974, 14722772]; SLC4A8 [PMID 14530974, 14722772]; SLC5A1 [PMID 1372904, 2490366, 7537337, 7789985, 8063771, 8559252 and 9 more]; SLC5A10 [PMID 1372904, 1415574, 7537337, 7789985, 8282810, 11133510 and 4 more]; SLC5A11 [PMID 1372904, 7537337, 7789985, 12039040, 12133831, 12748858 and 2 more]; SLC5A12 [PMID 1372904, 1415574, 7537337, 7789985, 8282810, 11133510 and 4 more]; SLC5A2 [PMID 1372904, 1415574, 7537337, 7789985, 8282810, 11133510 and 4 more]; SLC5A3 [PMID 1372904, 1415574, 2490366, 7537337, 7789985, 8063771 and 15 more]; SLC5A5 [PMID 1372904, 2490366, 7537337, 7789985, 8063771, 8559252 and 9 more]; SLC5A7 [PMID 11027560, 11068039, 12675135, 14530974]; SLC5A9 [PMID 1372904, 1415574, 7537337, 7789985, 8282810, 11133510 and 5 more]; SLC6A1 [PMID 12719981, 14530974]; SLC6A11 [PMID 12719981, 14530974]; SLC6A12 [PMID 12719981, 14530974]; SLC6A13 [PMID 12719981, 14530974]; SLC6A14 [PMID 1348489, 7534987, 8954799, 10747860, 10891391, 10930503 and 11 more]; SLC6A2 [PMID 12719981, 14530974]; SLC6A3 [PMID 12719981, 14530974]; SLC6A4 [PMID 12719981, 14530974]; SLC6A5 [PMID 12719981, 14530974]; SLC6A6 [PMID 12719981, 14530974]; SLC6A7 [PMID 12719981, 14530974]; SLC6A8 [PMID 12719981, 14530974].
SLC1A5 catalyses a step that follows the step catalysed by SLC7A1 [PMID 1348489, 7534987, 8954799, 10747860, 10891391, 10930503 and 8 more]; SLC7A10 [PMID 10734121, 10863037, 14530974, 14770310]; SLC7A2 [PMID 1348489, 7534987, 8954799, 10747860, 10891391, 10930503 and 8 more]; SLC7A3 [PMID 1348489, 7534987, 8954799, 10747860, 10891391, 10930503 and 8 more]; SLC7A5 [PMID 14530974, 14770309, 14770310]; SLC7A6 [PMID 11546643, 14530974, 14770309, 14770310, 18195088]; SLC7A7 [PMID 11546643, 14530974, 14770310, 18195088]; SLC7A8 [PMID 200, 10574970, 10734121, 10863037, 14530974, 14770310 and 1 more]; SLC7A9 [PMID 10958334, 11546643, 14530974, 18195088, 19184091]; SLC8A2 [PMID 2484986, 8702519, 12406570, 14530974]; SLC9A1 [PMID 2536298, 2581505, 7631746, 7759094, 8199403, 8595899 and 4 more]; SLC9A2 [PMID 2536298, 2581505, 7631746, 7759094, 8199403, 8595899 and 4 more]; SLC9A3 [PMID 2536298, 2581505, 7631746, 7759094, 8199403, 8595899 and 4 more]; SLC9A4 [PMID 2536298, 2581505, 7631746, 7759094, 8199403, 8595899 and 4 more]; THNSL1 [PMID 14530974].
SLC1A5 catalyses a step that precedes the step catalysed by ABCA1 [PMID 14530974, 14770309, 14770310]; ACY3 [PMID 8252036, 10837925, 14530974]; ASNS [PMID 2564390, 2886907, 8702519, 10698697, 14530974]; ATG9B [PMID 14530974, 18042542]; ATP1A1 [PMID 8702519, 8833915, 9159180, 10456317, 14530974]; ATP1A2 [PMID 8702519, 8833915, 9159180, 10456317, 14530974]; ATP1A3 [PMID 8702519, 8833915, 9159180, 10456317, 14530974]; ATP1A4 [PMID 8702519, 8833915, 9159180, 10456317, 14530974]; ATP1B1 [PMID 8702519, 8833915, 9159180, 10456317, 14530974]; ATP1B2 [PMID 8702519, 8833915, 9159180, 10456317, 14530974]; ATP1B3 [PMID 8702519, 8833915, 9159180, 10456317, 14530974]; ATP1B4 [PMID 8833915, 9159180, 10456317, 14530974]; CAD [PMID 4684686, 6469715, 8619816, 8702519, 10347152, 10698697 and 1 more]; CDO1 [PMID 14514920, 14530974]; CNDP1 [PMID 4919261, 6993048, 12473676, 14530974, 20178671]; CNDP2 [PMID 4919261, 6993048, 12473676, 14530974, 20178671]; CTPS2 [PMID 8702519, 10698697, 10899599, 14530974, 16179339, 16820675]; GCLC [PMID 14530974]; GCLM [PMID 14530974]; GFPT1 [PMID 1460020, 8702519, 10198162, 10698697, 11842094, 14530974 and 1 more]; GFPT2 [PMID 1460020, 8702519, 10198162, 10698697, 11842094, 14530974 and 1 more]; GGT1 [PMID 14530974, 15469854]; GMPS [PMID 7706277, 8089153, 8702519, 10698697, 14530974, 23816837]; GOT1 [PMID 7113743, 14530974, 15189131]; GPT [PMID 11863375, 14530974].
SLC1A5 catalyses a step that precedes the step catalysed by GPT2 [PMID 11863375, 14530974]; NADSYN1 [PMID 8702519, 10698697, 12547821, 14530974]; NME1 [PMID 1296212, 3003500, 4762917, 4797019, 4822504, 5059882 and 2 more]; NME1-NME2 [PMID 1296212, 3003500, 4762917, 4797019, 4822504, 5059882 and 2 more]; NME2 [PMID 1296212, 3003500, 4762917, 4797019, 4822504, 5059882 and 2 more]; NME3 [PMID 1296212, 3003500, 4762917, 4797019, 4822504, 5059882 and 2 more]; NME4 [PMID 1296212, 3003500, 4762917, 4797019, 4822504, 5059882 and 2 more]; NME5 [PMID 1296212, 3003500, 4762917, 4797019, 4822504, 5059882 and 2 more]; NME6 [PMID 1296212, 3003500, 4762917, 4797019, 4822504, 5059882 and 2 more]; NME7 [PMID 1296212, 3003500, 4762917, 4797019, 4822504, 5059882 and 2 more]; NOS3 [PMID 14530974, 18042542]; PKLR [PMID 1296212, 3003500, 4762917, 4797019, 4822504, 5059882 and 2 more]; PKM [PMID 1296212, 3003500, 4762917, 4797019, 4822504, 5059882 and 2 more]; PLD2 [PMID 11182251, 14530974]; PLPBP [PMID 14530974]; PPAT [PMID 762062, 4348202, 4726295, 8106516, 8380692, 8702519 and 4 more]; PPCS [PMID 14530974]; PTDSS1 [PMID 14530974]; PTDSS2 [PMID 14530974]; RPL36A [PMID 11923312, 12906824, 14530974, 15893380]; SDS [PMID 2674117, 12361482, 14530974]; SHMT1 [PMID 8505317, 8611185, 9038835, 14530974]; SLC12A1 [PMID 7629105, 8640224, 10617769, 12657561, 12739168, 14530974]; SLC13A1 [PMID 10811962, 11161786, 14530974]; SLC13A2 [PMID 8946005, 8967342, 12177002, 12445824, 14530974].
SLC1A5 catalyses a step that precedes the step catalysed by SLC13A3 [PMID 10099705, 10794676, 14530974]; SLC13A4 [PMID 10535998, 14530974, 15607730]; SLC13A5 [PMID 8946005, 8967342, 12177002, 12445824, 14530974]; SLC17A1 [PMID 8815811, 12750889, 12759754, 12811560, 14530974]; SLC17A2 [PMID 8815811, 12750889, 12759754, 12811560, 14530974]; SLC17A3 [PMID 8815811, 12750889, 12759754, 12811560, 14530974]; SLC17A4 [PMID 8815811, 12750889, 12759754, 12811560, 14530974]; SLC1A4 [PMID 14502423, 14530974]; SLC20A1 [PMID 8815811, 12750889, 12759754, 12811560, 14530974]; SLC23A1 [PMID 10471399, 10556483, 10556521, 10631088, 14530974, 15705056]; SLC24A2 [PMID 8702519, 9478004, 10484410, 10662833, 11294880, 12379639 and 2 more]; SLC24A3 [PMID 8702519, 9478004, 10484410, 10662833, 11294880, 12379639 and 2 more]; SLC27A2 [PMID 10479480, 12856180, 14530974, 15522816]; SLC27A3 [PMID 9878842, 12856180, 14530974, 15522816]; SLC27A4 [PMID 9878842, 12856180, 14530974, 15522816]; SLC27A5 [PMID 10479480, 12856180, 14530974, 15522816]; SLC34A2 [PMID 8815811, 12750889, 12759754, 12811560, 14530974]; SLC34A3 [PMID 8815811, 12750889, 12759754, 12811560, 14530974]; SLC36A1 [PMID 11390972, 11959859, 14530974]; SLC38A1 [PMID 1348489, 7534987, 8702519, 8954799, 10698697, 10747860 and 11 more]; SLC38A2 [PMID 1348489, 7534987, 8954799, 10747860, 10891391, 10930503 and 8 more]; SLC38A3 [PMID 10823827, 12845534, 14530974, 18195088]; SLC38A4 [PMID 1348489, 7534987, 8954799, 10747860, 10891391, 10930503 and 8 more]; SLC38A5 [PMID 10823827, 12845534, 14530974, 18195088]; SLC3A1 [PMID 10958334, 11546643, 14530974, 14770310, 18195088, 19184091].
SLC1A5 catalyses a step that precedes the step catalysed by SLC3A2 [PMID 200, 10574970, 10734121, 10863037, 11546643, 14530974 and 2 more]; SLC43A2 [PMID 14530974, 14624363, 15659399]; SLC4A10 [PMID 14530974, 14722772]; SLC4A7 [PMID 10993873, 11875267, 14530974, 14722772]; SLC4A8 [PMID 14530974, 14722772]; SLC5A1 [PMID 1372904, 2490366, 7537337, 7789985, 8063771, 8559252 and 9 more]; SLC5A10 [PMID 1372904, 1415574, 7537337, 7789985, 8282810, 11133510 and 4 more]; SLC5A11 [PMID 1372904, 7537337, 7789985, 12039040, 12133831, 12748858 and 2 more]; SLC5A12 [PMID 1372904, 1415574, 7537337, 7789985, 8282810, 11133510 and 4 more]; SLC5A2 [PMID 1372904, 1415574, 7537337, 7789985, 8282810, 11133510 and 4 more]; SLC5A3 [PMID 1372904, 1415574, 2490366, 7537337, 7789985, 8063771 and 15 more]; SLC5A5 [PMID 1372904, 2490366, 7537337, 7789985, 8063771, 8559252 and 9 more]; SLC5A7 [PMID 11027560, 11068039, 12675135, 14530974]; SLC5A9 [PMID 1372904, 1415574, 7537337, 7789985, 8282810, 11133510 and 5 more]; SLC6A1 [PMID 12719981, 14530974]; SLC6A11 [PMID 12719981, 14530974]; SLC6A12 [PMID 12719981, 14530974]; SLC6A13 [PMID 12719981, 14530974]; SLC6A14 [PMID 1348489, 7534987, 8954799, 10747860, 10891391, 10930503 and 11 more]; SLC6A2 [PMID 12719981, 14530974]; SLC6A3 [PMID 12719981, 14530974]; SLC6A4 [PMID 12719981, 14530974]; SLC6A5 [PMID 12719981, 14530974]; SLC6A6 [PMID 8010975, 12719981, 14530974]; SLC6A7 [PMID 12719981, 14530974].
SLC1A5 catalyses a step that precedes the step catalysed by SLC6A8 [PMID 12719981, 14530974]; SLC7A1 [PMID 1348489, 7534987, 8954799, 10747860, 10891391, 10930503 and 8 more]; SLC7A10 [PMID 10734121, 10863037, 14530974, 14770310]; SLC7A2 [PMID 1348489, 7534987, 8954799, 10747860, 10891391, 10930503 and 8 more]; SLC7A3 [PMID 1348489, 7534987, 8954799, 10747860, 10891391, 10930503 and 8 more]; SLC7A5 [PMID 14530974, 14770309, 14770310]; SLC7A6 [PMID 11546643, 14530974, 14770309, 14770310, 18195088]; SLC7A7 [PMID 11546643, 14530974, 14770310, 18195088]; SLC7A8 [PMID 200, 10574970, 10734121, 10863037, 14530974, 14770310 and 1 more]; SLC7A9 [PMID 10958334, 11546643, 14530974, 18195088, 19184091]; SLC8A2 [PMID 2484986, 8702519, 12406570, 14530974]; SLC9A1 [PMID 2536298, 2581505, 7631746, 7759094, 8199403, 8595899 and 4 more]; SLC9A2 [PMID 2536298, 2581505, 7631746, 7759094, 8199403, 8595899 and 4 more]; SLC9A3 [PMID 2536298, 2581505, 7631746, 7759094, 8199403, 8595899 and 4 more]; SLC9A4 [PMID 2536298, 2581505, 7631746, 7759094, 8199403, 8595899 and 4 more]; SLC9A7 [PMID 11279194, 14530974, 15522866]; SLC9A8 [PMID 11279194, 14530974, 15522866]; SPTLC1 [PMID 14530974]; SPTLC2 [PMID 14530974].
SLC1A5 controls transport of the chemical L-alanine [PMID 14530974]; L-asparagine [PMID 14530974]; L-cysteine [PMID 14530974]; L-glutamine [PMID 14530974]; L-serine [PMID 14530974]; L-threonine [PMID 14530974]; Sodium [PMID 14530974].